Organism: Escherichia coli K-12
EC: 1.14.13.-

## Function
Involved in oxidoreductase activity. Oxygenase that introduces the hydroxyl group at carbon five of 2-octaprenyl-3-methyl-6-methoxy-1,4-benzoquinol resulting in the formation of 2-octaprenyl-3-methyl-5-hydroxy-6-methoxy-1,4- benzoquinol.

## Reactions catalysed
Oxygen + Reduced acceptor + 6-Methoxy-3-methyl-2-all-trans-octaprenyl-1,4-benzoquinol => Water + oxidized electron acceptor + 3-demethylubiquinol-8
2-Octaprenyl-3-methyl-6-methoxy-1,4-benzoquinol  + Oxygen + Reduced acceptor => 2-Octaprenyl-3-methyl-5-hydroxy-6-methoxy-1,4-benzoquinol + Water + oxidized electron acceptor

Enzyme or complex: 2-octaprenyl-3-methyl-6-methoxy-1,4-benzoquinone hydroxylase (2-octaprenyl-3-methyl-6-methoxy-1,4-benzoquinol hydroxylase, ubiF, UniProt P75728)